# Abcb4 (Phosphatidylcholine translocator ABCB4, P21440), Mus musculus

Lipid metabolism enzyme curated in SwissLipids (SLP:000000362). Curated reactions: 1.

- ATP + 1,2-diacyl-sn-glycero-3-phosphocholine + H2O => H+ + phosphate + 1,2-diacyl-sn-glycero-3-phosphocholine + ADP [RHEA:38584]